Organism: Homo sapiens
Source: PhosphoSitePlus kinase-substrate dataset
Notation: residue and position, then seven residues on each side, with modifiable residues in lower case

Substrates (12):
- EEF2K (eukaryotic elongation factor 2 kinase): S396 TFDsLPssPssAtPH (in vitro); S359 GtEEKCGsPQVRtLs (in vivo and in vitro)
- ISL1 (ISL LIM homeobox 1): S269 GTPMVAAsPERHDGG (in vitro)
- MAPT (microtubule associated protein tau): S396 GAEIVyKsPVVsGDt (in vitro); S404 PVVsGDtsPRHLsNV (in vitro); T217 sRtPsLPtPPtREPK (in vitro); T212 tPGsRsRtPsLPtPP (in vitro)
- STMN1 (stathmin 1): S25 QAFELILsPrskEsV in Stathmin (in vivo and in vitro); S38 sVPEFPLsPPkKkDL in Stathmin (in vivo and in vitro)
- KAT5 (lysine acetyltransferase 5): T106 VEVVsPAtPVPSETA (in vivo and in vitro); T158 VEVVsPAtPVPSETA (in vivo and in vitro)
- CCND3 (cyclin D3): T283 QGPsQtstPtDVtAI (in vitro)
- GYS1 (glycogen synthase 1): T84 VELLEAPtPALkRTL in Glycogen_syn (in vitro, mouse kinase); S723 sssLStPsEPLsPts (in vitro, mouse kinase); S727 StPsEPLsPtssLGE (in vitro, mouse kinase); T721 AtsssLStPsEPLsP (in vitro, mouse kinase); T278 kRkPDIVtPNGLNVk in Glycogen_syn (in vitro, mouse kinase); S723 sssLStPsEPLsPts (in vivo); S727 StPsEPLsPtssLGE (in vivo); T278 kRkPDIVtPNGLNVk in Glycogen_syn (in vivo)
- NLRP1 (NLR family pyrin domain containing 1): S107 PSEPHLGsPSQPTST (in vivo)
- SQSTM1 (sequestosome 1): T269 GGkRsRLtPVsPEss (in vivo and in vitro); S272 RsRLtPVsPEssstE (in vivo and in vitro)
- HSF1 (heat shock transcription factor 1): S307 EPPsPPQsPRVEEAs in Vert_HS_TF (in vitro); S303 RVkEEPPsPPQsPRV in Vert_HS_TF (in vitro); S326 ssVDtLLsPTALIDs in Vert_HS_TF (in vitro)
- MEF2D (myocyte enhancer factor 2D): S180 LTDPRLLsPQQPALQ (in vitro); S121 EDKyRRAsEELDGLF in HJURP_C (in vitro); S251 NkVIPAksPPPPtHS (in vitro); S275 PDLRVITsQAGKGLM (in vitro); S472 EPGDGLssPAGGSYE (in vitro); S444 SIkSEPVsPsRERsP (in vivo and in vitro); S231 GYVsARAsPGLLPVA (in vitro)
- DLG1 (discs large MAGUK scaffold protein 1): S122 tPPQEHIsPQItNEV in MAGUK_N_PEST (in vitro, mouse kinase); T209 VNTDSLEtPTYVNGT in MAGUK_N_PEST (in vitro, mouse kinase); S158 FVsHsHIsPIKPTEA in MAGUK_N_PEST (in vitro, mouse kinase)

Kinase: MAPK13 (mitogen-activated protein kinase 13)
